Organism: Aliarcobacter butzleri (strain RM4018) (Arcobacter butzleri)

Sub-pathway: 5-aminolevulinate from L-glutamyl-tRNA(Glu)
Step 1 of 2: Glutamyl-tRNA reductase, gene hemA (Abu_0387), UniProt A8ERT8, EC 1.2.1.70
  (S)-4-amino-5-oxopentanoate + tRNA(Glu) + NADP(+) = L-glutamyl-tRNA(Glu) + NADPH + H(+) [RHEA:12344]
  Evidence for the pathway: by sequence model
Step 2 of 2: Glutamate-1-semialdehyde 2,1-aminomutase, gene hemL (Abu_1006), UniProt A8ETJ2, EC 5.4.3.8
  (S)-4-amino-5-oxopentanoate = 5-aminolevulinate [RHEA:14265]
  Cofactors: pyridoxal 5'-phosphate
  Location: Cytoplasm
  Evidence for the pathway: by sequence model

Sub-pathway: coproporphyrinogen-III from 5-aminolevulinate
Step 2 of 4: Porphobilinogen deaminase, gene hemC (Abu_0283), UniProt A8ERI4, EC 2.5.1.61
  4 porphobilinogen + H2O = hydroxymethylbilane + 4 NH4(+) [RHEA:13185]
  Cofactors: dipyrromethane
  Function: Tetrapolymerization of the monopyrrole PBG into the hydroxymethylbilane pre-uroporphyrinogen in several discrete steps.
  Evidence for the pathway: by sequence model
Step 4 of 4: Uroporphyrinogen decarboxylase, gene hemE (Abu_1786), UniProt A8EVQ3, EC 4.1.1.37
  uroporphyrinogen III + 4 H(+) = coproporphyrinogen III + 4 CO2 [RHEA:19865]
  Location: Cytoplasm
  Evidence for the pathway: by sequence model

Pathway: protoporphyrin-IX biosynthesis (porphyrin-containing compound metabolism) in Aliarcobacter butzleri (strain RM4018) (Arcobacter butzleri).
